acetyl-CoA acyltransferase 2
KEGG ortholog K07508
Symbol: ACAA2
EC: 2.3.1.16

Reactions catalysed
* 2 Acetyl-CoA <=> CoA + Acetoacetyl-CoA (R00238)
* Acyl-CoA + Acetyl-CoA <=> CoA + 3-Oxoacyl-CoA (R00391)
* Propanoyl-CoA + Acetyl-CoA <=> CoA + 2-Methylacetoacetyl-CoA (R00927)
* Acetyl-CoA + Butanoyl-CoA <=> CoA + 3-Oxohexanoyl-CoA (R01177)
* Octanoyl-CoA + Acetyl-CoA <=> CoA + 3-Oxodecanoyl-CoA (R03778)
* Lauroyl-CoA + Acetyl-CoA <=> CoA + 3-Oxotetradecanoyl-CoA (R03858)
* Tetradecanoyl-CoA + Acetyl-CoA <=> CoA + 3-Oxopalmitoyl-CoA (R03991)
* Propanoyl-CoA + Chenodeoxycholoyl-CoA <=> CoA + 3alpha,7alpha-Dihydroxy-5beta-cholestanoyl-CoA (R04546)
* Decanoyl-CoA + Acetyl-CoA <=> CoA + 3-Oxododecanoyl-CoA (R04742)
* Hexanoyl-CoA + Acetyl-CoA <=> CoA + 3-Oxooctanoyl-CoA (R04747)

Pathways
* Fatty acid elongation (map00062)
* Fatty acid degradation (map00071)
* Valine, leucine and isoleucine degradation (map00280)
* Metabolic pathways (map01100)
* Biosynthesis of secondary metabolites (map01110)
* Fatty acid metabolism (map01212)

Modules
* Fatty acid elongation in mitochondria (M00085)
* beta-Oxidation (M00087)

Functional classification
* Enzymes > 2. Transferases > 2.3  Acyltransferases > 2.3.1  Transferring groups other than aminoacyl groups > 2.3.1.16  acetyl-CoA C-acyltransferase

Genes in model organisms
* Homo sapiens (human): ACAA2
* Mus musculus (house mouse): Acaa2
* Drosophila melanogaster (fruit fly): yip2
* Caenorhabditis elegans (nematode): acaa-2
* Rattus norvegicus (rat): Acaa2
* Danio rerio (zebrafish): acaa2

Cross-references
* GO: 0003988

References
* Abe H et al. Cloning and sequence analysis of a full length cDNA encoding human mitochondrial 3-oxoacyl-CoA thiolase. Biochim Biophys Acta 1216:304-6 (1993) PMID:8241273
* Kiema TR et al. The crystal structure of human mitochondrial 3-ketoacyl-CoA thiolase (T1): insight into the reaction mechanism of its thiolase and thioesterase activities. Acta Crystallogr D Biol Crystallogr 70:3212-25 (2014) doi:10.1107/S1399004714023827
